# hsa-miR-432-5p

Organism: Homo sapiens
Source: miRTarBase
Content: experimentally tested microRNA to target interactions; genes are those of the organism named

Repressed targets with strong evidence (12):
- ADAR (adenosine deaminase RNA specific): Luciferase reporter assay; PMID 23728176
- BCL2 (BCL2 apoptosis regulator): Luciferase reporter assay, Western blotting, qRT-PCR (site UCAUUAAGUUUUUCCCUCCAAGG); PMID 34532813
- CDR1 (cerebellar degeneration related 1): Luciferase reporter assay, Microarray, qRT-PCR, Western blotting (site UCUUCCAA, CUUCCUACCUUCUUCCUCCAAGA); PMID 33593338
- DLL1 (delta like canonical Notch ligand 1): Luciferase reporter assay, Western blotting, Immunoprecipitaion (IP), qRT-PCR; PMID 33902591
- FN1 (fibronectin 1): Luciferase reporter assay, Western blotting, qRT-PCR; PMID 31423213
- HDAC4 (histone deacetylase 4): Luciferase reporter assay, Western blotting, qRT-PCR; PMID 33116874
- MECP2 (methyl-CpG binding protein 2): Flow, Immunocytochemistry, Luciferase reporter assay, qRT-PCR, Western blot (site CUUGGAG); PMID 24657437
- MGST3 (microsomal glutathione S-transferase 3): Luciferase reporter assay, Western blotting, RNA-seq, qRT-PCR, In situ hybridization (site AGAUACUCCAAGG); PMID 32158694
- NES (nestin): Flow, Immunocytochemistry, Luciferase reporter assay, qRT-PCR, Western blot (site CUUGGAGU, UCUUGGAGUAGGU); PMID 24657437
- PDGFB (platelet derived growth factor subunit B): Luciferase reporter assay, Western blotting, qRT-PCR; PMID 33846539
- RCOR1 (REST corepressor 1): Flow, Immunocytochemistry, Luciferase reporter assay, qRT-PCR, Western blot (site CUUGGAG); PMID 24657437
- SYT7 (synaptotagmin 7): Luciferase reporter assay, Immunohistochemistry (IHC); PMID 31663645

Weak evidence from HITS-CLIP, PMID 19536157 (4):
- ADAMTS17 (ADAM metallopeptidase with thrombospondin type 1 motif 17)
- C10orf105 (chromosome 10 open reading frame 105)
- HEATR5A (HEAT repeat containing 5A)
- ING5 (inhibitor of growth family member 5)

Weak evidence from HITS-CLIP, PMID 23313552 (1):
- ARID5B (AT-rich interaction domain 5B)

Weak evidence from HITS-CLIP, PMID 23824327 (15):
KCNK16, ID4, PRKAB1, LYRM7, SEC14L4, SPANXN5, OR6A2, DNTTIP2, MOGAT1, GALNT2, DENND6A, GNA12, TRAPPC2, DSTYK, SPANXN1

Weak evidence from HITS-CLIP, PMID 24374217 (43):
ANO5, ASAP1, ATM, BBS4, CHMP3, CPD, CSDE1, DHX16, DLG5, DST, ERO1B, FMN1, GNAS, IAPP, INS, KDM4C, KIAA0319L, KIF21A, LRRC1, MEGF9, NBAS, NUCB2, OGT, P3H1, PALM2AKAP2,
PCLO, PHLDB2, PITPNM1, PRKCH, PTPN3, RAPH1, RBFOX2, RHOBTB3, RNF103-CHMP3, SETBP1, SETX, SOBP, SPARC, SURF4, UNC13A, UNC5B, ZCCHC14, ZNF784

Weak evidence from HITS-CLIP, PMID 27418678 (1):
- ZBTB20 (zinc finger and BTB domain containing 20)

Weak evidence from PAR-CLIP, PMID 20371350 (2):
- DNAJB6 (DnaJ heat shock protein family (Hsp40) member B6)
- IRF2BP2 (interferon regulatory factor 2 binding protein 2)

Weak evidence from PAR-CLIP, PMID 21572407 (3):
- STAMBP (STAM binding protein)
- MRPL34 (mitochondrial ribosomal protein L34)
- PNISR (PNN interacting serine and arginine rich protein)

Weak evidence from PAR-CLIP, PMID 22012620 (2):
- CENPA (centromere protein A)
- KCNMB1 (potassium calcium-activated channel subfamily M regulatory beta subunit 1)

Weak evidence from PAR-CLIP, PMID 22100165 (1):
- OR2C3 (olfactory receptor family 2 subfamily C member 3)

Weak evidence from PAR-CLIP, PMID 22291592 (1):
CSNK1G2

Weak evidence from PAR-CLIP, PMID 23446348 (3):
- ESPL1 (extra spindle pole bodies like 1, separase)
- ITPRIPL1 (ITPRIP like 1)
- TUBB2A (tubulin beta 2A class IIa)

Weak evidence from PAR-CLIP, PMID 23592263 (6):
- BLCAP (BLCAP apoptosis inducing factor)
- CASKIN1 (CASK interacting protein 1)
- GDF5-AS1 (GDF5 antisense RNA 1)
- LRPPRC (leucine rich pentatricopeptide repeat containing)
- PDE4DIP (phosphodiesterase 4D interacting protein)
- TFPI (tissue factor pathway inhibitor)

Weak evidence from PAR-CLIP, PMID 24398324 (1):
MDM2

Weak evidence from PAR-CLIP, PMID 26701625 (4):
- SOCS7 (suppressor of cytokine signaling 7)
- TUBB (tubulin beta class I)
- LIF (LIF interleukin 6 family cytokine)
- NFIC (nuclear factor I C)

Weak evidence from PAR-CLIP, PMID 27292025 (2):
- IGSF8 (immunoglobulin superfamily member 8)
- MGAT1 (alpha-1,3-mannosyl-glycoprotein 2-beta-N-acetylglucosaminyltransferase)
